Enzyme class EC 2.7.-.-: Transferases > Transferring phosphorus-containing groups

Members:

- EC 2.7.1.-: Phosphotransferases with an alcohol group as acceptor
- EC 2.7.2.-: Phosphotransferases with a carboxy group as acceptor
- EC 2.7.3.-: Phosphotransferases with a nitrogenous group as acceptor
- EC 2.7.4.-: Phosphotransferases with a phosphate group as acceptor
- EC 2.7.5.-: Phosphotransferases with regeneration of donors, apparently catalyzing intramolecular transfers
- EC 2.7.6.-: Diphosphotransferases
- EC 2.7.7.-: Nucleotidyltransferases
- EC 2.7.8.-: Transferases for other substituted phosphate groups
- EC 2.7.9.-: Phosphotransferases with paired acceptors
- EC 2.7.10.-: Protein-tyrosine kinases
- EC 2.7.11.-: Protein-serine/threonine kinases
- EC 2.7.12.-: Dual-specificity kinases (those acting on Ser/Thr and Tyr residues)
- EC 2.7.13.-: Protein-histidine kinases
- EC 2.7.14.-: Protein-arginine kinases
- EC 2.7.99.-: Other protein kinases
